N-(octadecanoyl)-sphinganine (cpd40226) in ModelSEED biochemistry

formula C36H73NO3, charge 0; SMILES CCCCCCCCCCCCCCCCCC(=O)N[C@@H](CO)[C@H](O)CCCCCCCCCCCCCCC; InChIKey KZTJQXAANJHSCE-OIDHKYIRSA-N

Synonyms: N-(stearoyl)-sphinganine; C18 dihydroceramide; C18 dihydrosphingosine; C18 sphinganine; C18DH Cer; Cer(d18:0/18:0); DHC-A 18:0/18:0; N-(octadecanoyl)-dihydroceramide

MetaCyc CPD-22033; ChEBI 67033

Formed in:
- strcoa + Sphinganine <=> CoA + H+ + N-(octadecanoyl)-sphinganine (rxn50518)
Consumed in:
- H2O + N-(octadecanoyl)-sphinganine <=> Sphinganine + ocdca (rxn52003)